MNXR179192: Dipeptide transport (ala-gln) (extracellular to periplasm)

Reaction: L-ala-L-gln (MNXM527715) [side 1] = L-ala-L-gln (MNXM527715) [side 2]
Mass and charge balanced. Transport between compartments.
Compounds:
- L-ala-L-gln (MNXM527715; seedM:cpd29696)

The same reaction in each source database:
- ModelSEED rxn30269 (Dipeptide transport (ala-gln) (extracellular to periplasm); DIPEPAQtex; Dipeptide transport (ala-gln)): L-ala-L-gln [inside] = L-ala-L-gln [outside]
